MNXR119251: reaction in the MetaNetX namespace

Reaction: 2-amino-4-hydroxypteridine (MNXM2922) + H2O2 (MNXM732620) = 7,8-dihydropterin (MNXM50809) + O2 (MNXM735438)
Mass and charge balanced.
EC numbers: 1.17.3

The same reaction in each source database:
- MetaCyc RXN-15269: 7,8-dihydropterin + dioxygen => pterine + hydrogen peroxide
- ModelSEED rxn45512: O2 + 7,8-dihydropterin = H2O2 + Pterin
